One subsystem of iAM_Pk459, a genome-scale metabolic model of Plasmodium knowlesi strain H: 1 reaction and 2 genes.
The model file names no subsystems; reactions are grouped by the subsystem or pathway that their identifiers have in BiGG, VMH, KEGG or MetaCyc, so a group may be only a fragment of its pathway.

1. Lysine decarboxylase, EC 4.1.1.18
   H+ + L-Lysine => 1,5-Diaminopentane + CO2  (cytosol)
   Genes: PKNH_0303800 or PKNH_0505300
   Rhea 22353, 22354; KEGG R00462; MetaNetX MNXR101256

Subsystem: Threonine and Lysine Metabolism